Pathway figure: Relationship between [18F]FDG PET/CT and metabolomics in patients with colorectal cancer
Paper: Relationship between [18F]FDG PET/CT and metabolomics in patients with colorectal cancer. Masashi Imajo, et al. Metabolomics. 2022;18(11):91. PMC9652241, F2

Caption: Metabolite concentrations in colorectal cancer tissue superimposed on a metabolic pathway map that included glycolysis, TCA cycle, and amino acids. Columns, average concentration (nmol/g tissue) of tumor tissues based on low-FDG and high-FDG metabolic tumor volume; bars, SD. All P values were evaluated using the Mann–Whitney U test. *, P < 0.05; **, P < 0.01; ***, P < 0.001
